11-hydroxyferruginol (cpd32056) in ModelSEED biochemistry

formula C20H30O2, charge 0, mass 302.456; SMILES CC(C)c1cc2c(c(O)c1O)[C@@]1(C)CCCC(C)(C)[C@@H]1CC2; InChIKey MUVSVZOWXAYLSD-YWZLYKJASA-N

Synonyms: (8,11,13)-podocarpatriene-11,12-diol; 8,11,13-podocarpatriene-11,12-diol; abieta-8,11,13-triene-11,12-diol

MetaCyc CPD-20241; ChEBI 138942

Formed in:
- O2 + Ferruginol + Reduced flavin <=> H2O + H+ + Flavin + 11-hydroxyferruginol (rxn43290, EC 1.14.14.60)
- O2 + Ferruginol + reduced [NADPH--hemoprotein reductase] <=> H2O + H+ + 11-hydroxyferruginol + oxidized [NADPH--hemoprotein reductase] (rxn53892)
Consumed in:
- O2 + Reduced flavin + 11-hydroxyferruginol <=> H2O + H+ + Flavin + 11,20-dihydroxyferruginol (rxn43920, EC 1.14.14.67)
- 3 O2 + 3 Reduced flavin + 11-hydroxyferruginol <=> 4 H2O + 4 H+ + 3 Flavin + 11,12-dihydroxyabieta-8,11,13-trien-20-oate (rxn45577, EC 1.14.14.61)
- 2 O2 + 2 Reduced flavin + 11-hydroxyferruginol <=> 3 H2O + 2 H+ + 2 Flavin + 11-hydroxysugiol (rxn48551)
- 3 O2 + 11-hydroxyferruginol + 3 reduced [NADPH--hemoprotein reductase] <=> 4 H2O + 4 H+ + 11,12-dihydroxyabieta-8,11,13-trien-20-oate + 3 oxidized [NADPH--hemoprotein reductase] (rxn53893)
- 2 O2 + 11-hydroxyferruginol + 2 reduced [NADPH--hemoprotein reductase] <=> 3 H2O + 2 H+ + 11-hydroxysugiol + 2 oxidized [NADPH--hemoprotein reductase] (rxn53900)
- O2 + 11-hydroxyferruginol + reduced [NADPH--hemoprotein reductase] <=> H2O + H+ + 11,20-dihydroxyferruginol + oxidized [NADPH--hemoprotein reductase] (rxn53902)